Pathway figure: Expression profile of genes and proteins involved in NRB in rubber latex
Paper: Ethylene-Enhanced Latex Proteome Is Involved in Stimulation of Natural Rubber Production in the Hevea Rubber Tree. Lixia He, et al. Mol Cell Proteomics. 2026 Mar;25(3). PMC12950402, F5
Text mining of the figure suggests these Homo sapiens genes: ACAT2, GGPS1

Caption: Expression profile of genes and proteins involved in NRB in rubber latex. The left side depicts the MVA pathway, and the right side depicts the MEP pathway. MEP, 2-C-methyl-d-erythritol 4-phosphate; MVA, mevalonate; NRB, natural rubber biosynthesis
